Curated chemical-gene interactions, Comparative Toxicogenomics Database
Organism: Rattus norvegicus

The compound results in increased expression of protein:
- Il1b, Tnf (PMID 16023590)
- Bcl2 (PMID 17708838)
- Fgf1 (PMID 15264218)
- Fos (PMID 10404113)

The compound results in increased expression of mRNA:
- Btg2, Egr1, Nr4a1 (PMID 2005087)

The compound affects the expression of protein:
- Il1b, Tnf (PMID 21121909)
- Ptgs2 (PMID 16023590)

The compound results in decreased phosphorylation of protein:
- Mapk1, Mapk3 (PMID 17008368)

The compound results in decreased expression of protein:
- Casp3 (PMID 17708838)

The compound affects the phosphorylation of protein:
- Creb1 (PMID 21295078)

The compound results in increased secretion of protein:
- Ins1 (PMID 14578291)

The compound results in increased phosphorylation of protein:
- Myl9 (PMID 17272850)

Interactions in context:
- the compound promotes the reaction [[NC 1900 results in increased activity of AVPR1A protein] which results in increased abundance of Calcium] (PMID 12646291)
- Nicardipine inhibits the reaction [the compound promotes the reaction [[NC 1900 results in increased activity of AVPR1A protein] which results in increased abundance of Calcium]] (PMID 12646291)
- Tetradecanoylphorbol Acetate inhibits the reaction [the compound results in increased expression of BTG2 mRNA] (PMID 2005087)
- [Metoclopramide binds to and results in decreased activity of CHRM3 protein] which results in decreased susceptibility to the compound (PMID 15105209)
- the compound binds to [CHRNA3 protein binds to CHRNB4 protein] (PMID 15615518)
- the compound binds to [CHRNA4 protein binds to CHRNB2 protein] (PMID 15615518)
- the compound affects the reaction [iodo-alpha-bungarotoxin binds to CHRNA7 protein] (PMID 19448648)
- Tetradecanoylphorbol Acetate inhibits the reaction [the compound results in increased expression of EGR1 mRNA] (PMID 2005087)
- KT 5720 inhibits the reaction [Norepinephrine inhibits the reaction [the compound results in increased expression of FGF1 protein]] (PMID 15264218)
- Norepinephrine inhibits the reaction [the compound results in increased expression of FGF1 protein] (PMID 15264218)
- GNA11 results in increased susceptibility to the compound (PMID 8014894)
- Sirolimus inhibits the reaction [the compound results in increased secretion of INS1 protein] (PMID 14578291)
- Calcium deficiency inhibits the reaction [the compound results in increased phosphorylation of and results in increased activity of MAPK1 protein] (PMID 16877402)
- calphostin C inhibits the reaction [the compound results in increased phosphorylation of and results in increased activity of MAPK1 protein] (PMID 16877402)
- the compound results in increased phosphorylation of and results in increased activity of MAPK1 protein (PMID 16877402)
- PTK2B protein affects the reaction [the compound results in increased phosphorylation of and results in increased activity of MAPK1 protein] (PMID 16877402)
- Ro 31-8220 inhibits the reaction [the compound results in increased phosphorylation of and results in increased activity of MAPK1 protein] (PMID 16877402)
- SRC protein affects the reaction [the compound results in increased phosphorylation of and results in increased activity of MAPK1 protein] (PMID 16877402)
- Calcium deficiency inhibits the reaction [the compound results in increased phosphorylation of and results in increased activity of MAPK3 protein] (PMID 16877402)
- calphostin C inhibits the reaction [the compound results in increased phosphorylation of and results in increased activity of MAPK3 protein] (PMID 16877402)
- the compound results in increased phosphorylation of and results in increased activity of MAPK3 protein (PMID 16877402)
- PTK2B protein affects the reaction [the compound results in increased phosphorylation of and results in increased activity of MAPK3 protein] (PMID 16877402)
- Ro 31-8220 inhibits the reaction [the compound results in increased phosphorylation of and results in increased activity of MAPK3 protein] (PMID 16877402)
- SRC protein affects the reaction [the compound results in increased phosphorylation of and results in increased activity of MAPK3 protein] (PMID 16877402)
- MYLK protein affects the susceptibility to the compound (PMID 17272850)
- Tetradecanoylphorbol Acetate inhibits the reaction [the compound results in increased expression of NR4A1 mRNA] (PMID 2005087)
- PLCB1 protein inhibits the reaction [the compound results in increased abundance of Inositol Phosphates] (PMID 11377826)
- 4-amino-5-(4-methylphenyl)-7-(tert-butyl)pyrazolo(3,4-d)pyrimidine inhibits the reaction [the compound results in increased phosphorylation of and results in increased activity of PTK2B protein] (PMID 16877402)
- the compound results in increased phosphorylation of and results in increased activity of PTK2B protein (PMID 16877402)
- Egtazic Acid inhibits the reaction [the compound results in increased phosphorylation of and results in increased activity of PTK2B protein] (PMID 16877402)
- SRC protein affects the reaction [the compound results in increased phosphorylation of and results in increased activity of PTK2B protein] (PMID 16877402)
- SCT protein results in decreased activity of the compound (PMID 10198350)
- the compound results in increased phosphorylation of and results in increased activity of SRC protein (PMID 16877402)
- TNF results in increased activity of the compound (PMID 15086448)

Effects on cell and tissue processes:
- the compound results in decreased apoptotic process, in Heart Ventricles, Muscle Cells (PMID 10577992)
- the compound results in decreased apoptotic process, in Intestines, Lymphocytes (PMID 15698499)
- the compound results in decreased apoptotic process, in Intestines, Epithelial Cells (PMID 17708838)
- the compound results in increased apoptotic process, in Intestines, Neutrophils (PMID 15698499)
- the compound affects calcium ion homeostasis, in Myocytes, Cardiac, Cell Line (PMID 22936366)
- the compound affects calcium-mediated signaling, in Salivary Glands, Acinar Cells (PMID 7691410)
- Atropine inhibits the reaction [the compound inhibits the reaction [Colforsin results in increased cAMP biosynthetic process]], in Cerebral Cortex (PMID 11835623)
- the compound inhibits the reaction [Colforsin results in increased cAMP biosynthetic process], in Cerebral Cortex (PMID 11835623)
- the compound results in increased cell activation, in Locus Coeruleus, Neurons (PMID 16171268)
- the compound results in increased cell population proliferation, in Pancreas (PMID 16707847)
- the compound results in increased cell population proliferation, in Duodenum (PMID 16707847)
- 9-phenanthrol inhibits the reaction [the compound results in increased channel activity], in Urinary Bladder, Muscle, Smooth, Cells, Cultured (PMID 24037125)
- the compound results in increased channel activity, in Urinary Bladder, Muscle, Smooth, Cells, Cultured (PMID 24037125)
- the compound affects circadian sleep/wake cycle, REM sleep, in Brain (PMID 16171268)
- the compound results in increased conditioned place preference, in Hypothalamic Area, Lateral (PMID 21295078)
- Atropine inhibits the reaction [the compound affects excitatory postsynaptic potential], in Mesencephalon (PMID 18678620)
- the compound affects excitatory postsynaptic potential, in Mesencephalon (PMID 18678620)
- [Gallamine Triethiodide co-treated with AM 251] inhibits the reaction [the compound affects excitatory postsynaptic potential], in Mesencephalon (PMID 18678620)
- the compound affects glomerular filtration, in Kidney Glomerulus, Blood Vessels (PMID 7435559)
- the compound inhibits the reaction [Oxotremorine results in increased G protein-coupled acetylcholine receptor signaling pathway], in Heart, Cell-Free System (PMID 11750078)
- AM 251 inhibits the reaction [the compound affects inhibitory postsynaptic potential], in Mesencephalon (PMID 18678620)
- APP affects the reaction [the compound results in increased inhibitory postsynaptic potential], in Prefrontal Cortex (PMID 12746438)
- Atropine inhibits the reaction [the compound affects inhibitory postsynaptic potential], in Mesencephalon (PMID 18678620)
- the compound affects inhibitory postsynaptic potential, in Mesencephalon (PMID 18678620)
- the compound results in increased inhibitory postsynaptic potential, in Prefrontal Cortex (PMID 12746438)
- Gallamine Triethiodide promotes the reaction [AM 251 inhibits the reaction [the compound affects inhibitory postsynaptic potential]], in Mesencephalon (PMID 18678620)
- Orlistat inhibits the reaction [the compound affects inhibitory postsynaptic potential], in Mesencephalon (PMID 18678620)
- Pirenzepine inhibits the reaction [the compound affects inhibitory postsynaptic potential], in Mesencephalon (PMID 18678620)
- the compound results in increased muscle contraction, in Bronchi (PMID 26916448)
- Particulate Matter promotes the reaction [the compound results in increased muscle contraction], in Bronchi (PMID 26916448)
- SB 203580 inhibits the reaction [Particulate Matter promotes the reaction [the compound results in increased muscle contraction]], in Bronchi (PMID 26916448)
- U 0126 inhibits the reaction [Particulate Matter promotes the reaction [the compound results in increased muscle contraction]], in Bronchi (PMID 26916448)
- Cannabidiol promotes the reaction [the compound results in increased negative regulation of cardiac muscle contraction], in Heart Ventricles (PMID 33338514)
- the compound results in increased negative regulation of cardiac muscle contraction, in Heart Ventricles (PMID 33338514)
- the compound results in increased negative regulation of heart rate, in Heart (PMID 33338514)
- the compound results in increased negative regulation of relaxation of cardiac muscle, in Heart Ventricles (PMID 33338514)
- the compound results in increased negative regulation of vasoconstriction, in Penis (PMID 23758074)
- [Oxygen deficiency co-treated with Glucose deficiency] inhibits the reaction [the compound results in increased negative regulation of vasoconstriction], in Penis (PMID 23758074)
- Quercetin inhibits the reaction [[Oxygen deficiency co-treated with Glucose deficiency] inhibits the reaction [the compound results in increased negative regulation of vasoconstriction]], in Penis (PMID 23758074)
- Calcium deficiency inhibits the reaction [the compound results in increased positive regulation of basophil degranulation], in Basophils, Cell Line, Tumor (PMID 9590266)
- the compound results in increased positive regulation of basophil degranulation, in Basophils, Cell Line, Tumor (PMID 9590266)
- [the compound results in increased positive regulation of basophil degranulation] which results in increased secretion of Serotonin, in Basophils, Cell Line, Tumor (PMID 9590266)
- the compound results in increased positive regulation of release of sequestered calcium ion into cytosol, in Basophils, Cell Line, Tumor (PMID 9590266)
- the compound results in increased positive regulation of urine volume, in Kidney (PMID 3946608)
- AGT protein modified form inhibits the reaction [Streptozocin inhibits the reaction [the compound inhibits the reaction [Phenylephrine results in increased positive regulation of vasoconstriction]]], in Penis, Blood Vessels (PMID 28299329)
- Cannabidiol inhibits the reaction [the compound results in increased positive regulation of vasoconstriction], in Heart, Coronary Vessels (PMID 33338514)
- the compound inhibits the reaction [Phenylephrine results in increased positive regulation of vasoconstriction], in Penis, Blood Vessels (PMID 28299329)
- the compound inhibits the reaction [Phenylephrine results in increased positive regulation of vasoconstriction], in Kidney, Blood Vessels (PMID 28899749)
- the compound results in increased positive regulation of vasoconstriction, in Heart, Coronary Vessels (PMID 33338514)
- [Desoxycorticosterone co-treated with Sodium Chloride] inhibits the reaction [the compound results in increased positive regulation of vasoconstriction], in Heart, Coronary Vessels (PMID 33338514)
- Streptozocin inhibits the reaction [the compound inhibits the reaction [Phenylephrine results in increased positive regulation of vasoconstriction]], in Penis, Blood Vessels (PMID 28299329)
- the compound affects regulation of blood pressure, in Locus Coeruleus (PMID 2385627)
- the compound promotes the reaction [[Desoxycorticosterone co-treated with Sodium Chloride, Dietary] results in increased regulation of blood pressure], in Cardiovascular System (PMID 6697339)
- the compound results in increased regulation of blood pressure, in Spinal Cord (PMID 1630594)
- the compound results in increased regulation of blood pressure, in Cardiovascular System (PMID 6697339, 6804729, 9874168)
- the compound results in increased regulation of blood pressure, in Hypothalamus, Posterior (PMID 16144656)
- Losartan inhibits the reaction [the compound results in increased regulation of blood pressure], in Anterior Hypothalamic Nucleus (PMID 16144656)
- Muscimol inhibits the reaction [the compound results in increased regulation of blood pressure], in Cardiovascular System (PMID 9874168)
- the compound affects regulation of heart rate, in Heart Atria (PMID 2322896)
- the compound affects regulation of heart rate, in Cardiovascular System (PMID 9874168)
- Naloxone promotes the reaction [the compound affects regulation of heart rate], in Heart Atria (PMID 2322896)
- the compound affects regulation of membrane potential, in Olfactory Pathways, Interneurons (PMID 7513386)
- the compound affects regulation of membrane potential, in Superior Cervical Ganglion (PMID 8894173)
- Clozapine inhibits the reaction [the compound affects regulation of membrane potential], in Olfactory Pathways, Interneurons (PMID 7513386)
- Atropine inhibits the reaction [the compound results in increased renal sodium excretion], in Locus Coeruleus (PMID 2385627)
- the compound results in increased renal sodium excretion, in Cerebral Ventricles (PMID 21732)
- the compound results in increased renal sodium excretion, in Kidney (PMID 3946608)
- the compound results in increased renal sodium excretion, in Locus Coeruleus (PMID 2385627)
- the compound results in increased renal sodium excretion, in Urine (PMID 7435559)
- the compound results in increased renal sodium excretion, in Urinary Tract (PMID 8736117)
- Losartan inhibits the reaction [the compound results in increased renal sodium excretion], in Urinary Tract (PMID 8736117)
- Phentolamine inhibits the reaction [the compound results in increased renal sodium excretion], in Cerebral Ventricles (PMID 21732)
- the compound results in increased small intestine smooth muscle contraction, in Muscle, Smooth (PMID 37245850)
- carfentanil inhibits the reaction [the compound results in increased small intestine smooth muscle contraction], in Muscle, Smooth (PMID 37245850)
- nalmefene inhibits the reaction [carfentanil inhibits the reaction [the compound results in increased small intestine smooth muscle contraction]], in Muscle, Smooth (PMID 37245850)
- nalmefene inhibits the reaction [Remifentanil inhibits the reaction [the compound results in increased small intestine smooth muscle contraction]], in Muscle, Smooth (PMID 37245850)
- Naltrexone inhibits the reaction [carfentanil inhibits the reaction [the compound results in increased small intestine smooth muscle contraction]], in Muscle, Smooth (PMID 37245850)
- Naltrexone inhibits the reaction [Remifentanil inhibits the reaction [the compound results in increased small intestine smooth muscle contraction]], in Muscle, Smooth (PMID 37245850)
- Remifentanil inhibits the reaction [the compound results in increased small intestine smooth muscle contraction], in Muscle, Smooth (PMID 37245850)
- caffeic acid inhibits the reaction [the compound results in increased smooth muscle contraction], in Ileum (PMID 32991861)
- the compound results in increased smooth muscle contraction, in Lung (PMID 28743514)
- the compound results in increased smooth muscle contraction, in Ileum (PMID 32991861)
- 1-Methyl-3-isobutylxanthine inhibits the reaction [the compound results in increased vasoconstriction], in Trachea (PMID 37442289)
- 9-chloro-2-(2-furyl)-(1,2,4)triazolo(1,5-c)quinazolin-5-imine promotes the reaction [Formoterol Fumarate inhibits the reaction [the compound results in increased vasoconstriction]], in Trachea (PMID 37442289)
- alpha,beta-methyleneadenosine 5'-diphosphate promotes the reaction [Formoterol Fumarate inhibits the reaction [the compound results in increased vasoconstriction]], in Trachea (PMID 37442289)
- Aminophylline inhibits the reaction [the compound results in increased vasoconstriction], in Trachea (PMID 37442289)
- the compound inhibits the reaction [Phenylephrine results in increased vasoconstriction], in Mesenteric Arteries (PMID 27890711)
- the compound results in increased vasoconstriction, in Trachea (PMID 37442289)
- Formoterol Fumarate inhibits the reaction [the compound results in increased vasoconstriction], in Trachea (PMID 37442289)
- [NG-Nitroarginine Methyl Ester co-treated with N-arachidonylglycine] inhibits the reaction [the compound inhibits the reaction [Phenylephrine results in increased vasoconstriction]], in Mesenteric Arteries (PMID 27890711)
- Roflumilast inhibits the reaction [the compound results in increased vasoconstriction], in Trachea (PMID 37442289)
- verlukast promotes the reaction [Formoterol Fumarate inhibits the reaction [the compound results in increased vasoconstriction]], in Trachea (PMID 37442289)
- Bupivacaine inhibits the reaction [the compound results in increased vasodilation], in Aorta, Thoracic (PMID 15281511)
- the compound results in increased vasodilation, in Aorta, Thoracic (PMID 15281511)
- the compound results in increased vasodilation, in Kidney, Blood Vessels (PMID 28899749)
- Cyclosporine inhibits the reaction [the compound results in increased vasodilation], in Kidney, Blood Vessels (PMID 28899749)
- Cyclosporine inhibits the reaction [[Enzyme Inhibitors co-treated with Diclofenac] inhibits the reaction [the compound results in increased vasodilation]], in Kidney, Blood Vessels (PMID 28899749)
- Cyclosporine inhibits the reaction [HET0016 promotes the reaction [the compound results in increased vasodilation]], in Kidney, Blood Vessels (PMID 28899749)
- Cyclosporine promotes the reaction [N-methylsulfonyl-6-(2-propargyloxyphenyl)hexanamide inhibits the reaction [the compound results in increased vasodilation]], in Kidney, Blood Vessels (PMID 28899749)
- Diclofenac inhibits the reaction [Cyclosporine inhibits the reaction [the compound results in increased vasodilation]], in Kidney, Blood Vessels (PMID 28899749)
- [Enzyme Inhibitors co-treated with Diclofenac co-treated with Cyclosporine] inhibits the reaction [the compound results in increased vasodilation], in Kidney, Blood Vessels (PMID 28899749)
- [Enzyme Inhibitors co-treated with Diclofenac co-treated with Cyclosporine] promotes the reaction [the compound results in increased vasodilation], in Kidney, Blood Vessels (PMID 28899749)
- [Enzyme Inhibitors co-treated with Diclofenac] inhibits the reaction [the compound results in increased vasodilation], in Kidney, Blood Vessels (PMID 28899749)
- [Enzyme Inhibitors co-treated with Diclofenac] inhibits the reaction [Cyclosporine inhibits the reaction [the compound results in increased vasodilation]], in Kidney, Blood Vessels (PMID 28899749)
- Enzyme Inhibitors inhibits the reaction [Cyclosporine inhibits the reaction [the compound results in increased vasodilation]], in Kidney, Blood Vessels (PMID 28899749)
- HET0016 promotes the reaction [the compound results in increased vasodilation], in Kidney, Blood Vessels (PMID 28899749)
- Nifedipine inhibits the reaction [[Cyclosporine co-treated with Enzyme Inhibitors co-treated with Diclofenac] promotes the reaction [the compound results in increased vasodilation]], in Kidney, Blood Vessels (PMID 28899749)
- Nifedipine inhibits the reaction [Cyclosporine inhibits the reaction [HET0016 promotes the reaction [the compound results in increased vasodilation]]], in Kidney, Blood Vessels (PMID 28899749)
- Nifedipine inhibits the reaction [HET0016 promotes the reaction [the compound results in increased vasodilation]], in Kidney, Blood Vessels (PMID 28899749)
- Nifedipine promotes the reaction [N-methylsulfonyl-6-(2-propargyloxyphenyl)hexanamide inhibits the reaction [the compound results in increased vasodilation]], in Kidney, Blood Vessels (PMID 28899749)
- N-methylsulfonyl-6-(2-propargyloxyphenyl)hexanamide inhibits the reaction [the compound results in increased vasodilation], in Kidney, Blood Vessels (PMID 28899749)
- Verapamil inhibits the reaction [HET0016 promotes the reaction [the compound results in increased vasodilation]], in Kidney, Blood Vessels (PMID 28899749)
- Verapamil promotes the reaction [[Cyclosporine co-treated with Enzyme Inhibitors co-treated with Diclofenac] promotes the reaction [the compound results in increased vasodilation]], in Kidney (PMID 28899749)
- Verapamil promotes the reaction [Cyclosporine promotes the reaction [N-methylsulfonyl-6-(2-propargyloxyphenyl)hexanamide inhibits the reaction [the compound results in increased vasodilation]]], in Kidney (PMID 28899749)
- Verapamil promotes the reaction [N-methylsulfonyl-6-(2-propargyloxyphenyl)hexanamide inhibits the reaction [the compound results in increased vasodilation]], in Kidney (PMID 28899749)

Compound: Carbachol (MeSH D002217)
